MNXR150459: malonyl-[acyl-carrier protein]:biotinyl-[protein] carboxytransferase

Reaction: Biotinyl-[protein] + Malonyl-acyl-carrierprotein- = Carboxybiotinyl-[protein] + Acetyl-ACP
Not balanced or not checked.
Compounds:
- Biotinyl-[protein] (MNXM10823; chebi:81472), C17H27N5O4S*2, charge 0, SMILES [*]NC(=O)[C@H](CCCCNC(=O)CCCC[C@@H]1SC[C@@H]2NC(=O)N[C@@H]21)NC([*])=O
- Malonyl-acyl-carrierprotein- (MNXM731940; seedM:cpd11492)
- Carboxybiotinyl-[protein] (MNXM10886; chebi:81473), C18H26N5O6S*2, charge -1, SMILES [*]NC(=O)[C@H](CCCCNC(=O)CCCC[C@@H]1SC[C@H]2[C@@H]1NC(=O)N2C(=O)[O-])NC([*])=O
- Acetyl-ACP (MNXM727677; seedM:cpd11494)
EC numbers: 2.1.3.10 (malonyl-S-ACP:biotin-protein carboxyltransferase)

The same reaction in each source database:
- ModelSEED rxn14098 (malonyl-[acyl-carrier protein]:biotinyl-[protein] carboxytransferase; R08936): Malonyl-acyl-carrierprotein- + Biotinyl-[protein] = H+ + Acetyl-ACP + Carboxybiotinyl-[protein]
